# ALDH2
Type: protein
Organism: Homo sapiens
Identifier: P05091
Protein name: Aldehyde dehydrogenase, mitochondrial

Curated causal relations that act on it:
1. AMPK (complex: PRKAB2, PRKAG1, PRKAA2, PRKAA1, PRKAG3, PRKAG2, PRKAB1) up-regulates the activity of ALDH2 by phosphorylation at Thr356 (GNPFDSKtEQGPQVD).
  Evidence (PMID 30375985; Mus musculus, macrophage): Further studies demonstrate that in the absence of LDLR, AMPK phosphorylates ALDH2 at threonine 356 and enables its nuclear translocation. Nuclear ALDH2 interacts with HDAC3 and represses transcription of a lysosomal proton pump protein ATP6V0E2, critical for maintaining lysosomal function, autophagy, and degradation of oxidized low-density lipid protein.
2. PRKAA1 (5'-AMP-activated protein kinase catalytic subunit alpha-1) up-regulates the activity of ALDH2 by phosphorylation at Thr356 (GNPFDSKtEQGPQVD).
  Evidence (PMID 30375985; Mus musculus, macrophage): Further studies demonstrate that in the absence of LDLR, AMPK phosphorylates ALDH2 at threonine 356 and enables its nuclear translocation. Nuclear ALDH2 interacts with HDAC3 and represses transcription of a lysosomal proton pump protein ATP6V0E2, critical for maintaining lysosomal function, autophagy, and degradation of oxidized low-density lipid protein.
3. PRKCE (Protein kinase C epsilon type) up-regulates the activity of ALDH2 by phosphorylation at Thr429 (MQILKFKtIEEVVGR), Ser296 (KSPNIIMsDADMDWA), Thr202 (KLGPALAtGNVVVMK).
  Evidence (PMID 28056995; in vitro): Post-translational enhancement of ALDH2 activity can be achieved by serine/threonine phosphorylation by epsilon protein kinase C (epsilonPKC).  e identified S279 as a critical εPKC phosphorylation site in the activation of ALDH2. The critical catalytic site, cysteine 302 (C302) of ALDH2 is susceptible to adduct formation by reactive aldehyde, 4HNE, which readily renders the enzyme inactive. We show that phosphomimetic mutations of T185E, S279E and T412E confer protection of ALDH2 against 4HNE-induced inactivation, indicating that phosphorylation on these three sites by εPKC likely also protects the enzyme against reactive aldehydes.